pimecrolimus
organism not stated, Comparative Toxicogenomics Database, MeSH C117268

Interactions in context:
- pimecrolimus results in decreased expression of and results in decreased secretion of IFNG protein (PMID 16033622)
- pimecrolimus results in decreased expression of and results in decreased secretion of IL2 protein (PMID 16033622)
- pimecrolimus results in decreased expression of and results in decreased secretion of IL4 protein (PMID 16033622)
- pimecrolimus results in decreased expression of and results in decreased secretion of TNF protein (PMID 16033622)

Effects on cell and tissue processes:
- pimecrolimus results in decreased cell population proliferation, in T-Lymphocytes (PMID 16033622)
- pimecrolimus results in decreased leukocyte degranulation, in Mast Cells (PMID 16033622)
